Target: NUDT15
Organism: Homo sapiens
Identifier: Q9NV35
Protein name: Nucleotide triphosphate diphosphatase NUDT15

Regulation collected from pathway and interaction resources:
- Small molecules without a cited paper, each acts on NUDT15: 2723601, 667490 [CancerDrugsDB]

Intercellular roles and location: intracellular